Fatty acid biosynthesis in Borreliella afzelii (strain PKo) (Borrelia afzelii)

Class: Lipid metabolism

Member: Acyl carrier protein, gene acpP (BAPKO_0747), UniProt Q0SMF1
  Location: Cytoplasm
  Function: Carrier of the growing fatty acid chain in fatty acid biosynthesis.
  Evidence for the pathway: by sequence model
